Relations of Homo sapiens PAK6 in HumanCyc, through Pathway Commons
Pathway Commons derived these pairs by rule from the database's reactions. Any PMIDs belong to those reactions, and may not test the pair.

PAK6 catalyses a step that follows the step catalysed by OGA [PMID 11788610].